Organism: Homo sapiens
Source: PanglaoDB, cell type

Members (3):
FOXO4, ISG20, TFAP2C

Category: Trophoblast progenitor cells